Pentose phosphate pathway in Vibrio cholerae serotype O1 (strain ATCC 39315 / El Tor Inaba N16961)

Class: Carbohydrate degradation

Member: Transketolase 1, gene tkt1 (VC_0473), UniProt Q9KUP2, EC 2.2.1.1
  D-sedoheptulose 7-phosphate + D-glyceraldehyde 3-phosphate = aldehydo-D-ribose 5-phosphate + D-xylulose 5-phosphate [RHEA:10508]
  Cofactors: Mg(2+), Ca(2+), Mn(2+), Co(2+), thiamine diphosphate
  Evidence for the pathway: curator inference
Member: Transketolase 2, gene tkt2 (VC_A0624), UniProt Q9KLW7, EC 2.2.1.1
  D-sedoheptulose 7-phosphate + D-glyceraldehyde 3-phosphate = aldehydo-D-ribose 5-phosphate + D-xylulose 5-phosphate [RHEA:10508]
  Cofactors: Mg(2+), Ca(2+), Mn(2+), Co(2+), thiamine diphosphate
  Function: Catalyzes the transfer of a two-carbon ketol group from a ketose donor to an aldose acceptor, via a covalent intermediate with the cofactor thiamine pyrophosphate (By similarity). Thus, catalyzes the reversible transfer of a two-carbon ketol group from sedoheptulose-7-phosphate to glyceraldehyde-3-phosphate, producing xylulose-5-phosphate and ribose-5-phosphate (By similarity).
  Evidence for the pathway: curator inference

Sub-pathway: D-ribose 5-phosphate from D-ribulose 5-phosphate (non-oxidative stage)
Step 1 of 1: Ribose-5-phosphate isomerase A, gene rpiA (VC_2480), UniProt Q9KP93, EC 5.3.1.6
  aldehydo-D-ribose 5-phosphate = D-ribulose 5-phosphate [RHEA:14657]
  Evidence for the pathway: by sequence model

Sub-pathway: D-glyceraldehyde 3-phosphate and beta-D-fructose 6-phosphate from D-ribose 5-phosphate and D-xylulose 5-phosphate (non-oxidative stage)
Step 2 of 3: Transaldolase, gene tal (VC_A0623), UniProt Q9KLW8, EC 2.2.1.2
  D-sedoheptulose 7-phosphate + D-glyceraldehyde 3-phosphate = D-erythrose 4-phosphate + beta-D-fructose 6-phosphate [RHEA:17053]
  Location: Cytoplasm
  Function: Transaldolase involved in the non-oxidative phase in the pentose phosphate pathway. Catalyzes the reversible conversion of sedoheptulose-7-phosphate and D-glyceraldehyde 3-phosphate into erythrose-4-phosphate and beta-D-fructose 6-phosphate. Transaldolase is important for the balance of metabolites in the pentose-phosphate pathway.
  Evidence for the pathway: by sequence model
